Reaction: n Isopentenyl diphosphate + Geranyl diphosphate <-> n Diphosphate + Polyprenyl diphosphate (SABIO-RK)

Also curated for: Lactobacillus plantarum EC 2.5.1.31 ditrans,polycis-undecaprenyl-diphosphate synthase [(2E,6E)-farnesyl-diphosphate specific] (PMID 728420).